MNXR183077: reaction in the MetaNetX namespace

Reaction: a substituted amine (MNXM12468) + O2 (MNXM735438) + H2O (WATER) = an aldehyde (MNXM277) + NH4(+) (MNXM729302) + H2O2 (MNXM732620)
Not balanced or not checked.
Compounds:
- a substituted amine (MNXM12468; metacycM:SUBSTITUTED-AMINE), H5N*, charge 0, SMILES [H]N([H])[*]([H])([H])[H]
- O2 (MNXM735438; chebi:15379), O2, charge 0, SMILES O=O
- H2O (WATER; mnx:WATER), H2O, charge 0, SMILES [H]O[H]
- an aldehyde (MNXM277; chebi:17478), CHO*, charge 0, SMILES [*]C=O
- NH4(+) (MNXM729302; chebi:28938), H4N, charge 1, SMILES [H][N+]([H])([H])[H]
- H2O2 (MNXM732620; chebi:16240), H2O2, charge 0, SMILES [H]OO[H]

The same reaction in each source database:
- ModelSEED rxn39613: H2O + O2 + Substituted amine = NH3 + H2O2 + RCHO
